Transcription factor: PRDM10 (PR/SET domain 10)
Species: Homo sapiens
Database: CollecTRI
Content: signed transcription factor to target gene interactions collected from curated and text-mined resources

Activated targets (1):
- BCL2 (BCL2 apoptosis regulator): GOA; PMID 31143550

Targets with no sign in the literature, counted as activated by default (3):
- CDKN2A (cyclin dependent kinase inhibitor 2A): HTRI; PMID 19340300
- IFNB1 (interferon beta 1): ExTRI; PMID 20200155
- PRDM10 (PR/SET domain 10): ExTRI; PMID 20200155
